SynGO synapse annotation of Rab18
GO-CAM causal activity model. Organism: Rattus norvegicus.
Rationale: Quantitative mass spectrometry (iBAQ) analyses of synaptosomes indicate the presence of RAB18 in these samples. 28/8/2017 Pim - Data does not distinguish pre- from postsynaptic localization. 'synapse (GO:0045202)' term selected instead of 'presynapse'.. Experimental description: From main text "To quantify the organization of synaptic vesicle recycling, we first purified synaptic boutons (synaptosomes) from the cellular layers of the cortex and cerebellum of adult rats, using a modified version (6) of a classical brain fractionation protocol (7) (Fig. 1A)."

Annotated activities:
1. activity of Rab18 [PMID 24876496]
   occurs in: synapse (part of brain) [PMID 24876496]

Gene products: Rab18